il-7 signal transduction
Signed pathway graph from BioCarta. Organism: Homo sapiens.

- IL-7Ra/JAK1/IL-7 is a complex of IL-7Ra/JAK1, ITGA2B
- IL-7/IL-7Ra/IL-2R-gamma/JAK1 is a complex of IL-7Ra/JAK1/IL-7, IL2RG
- IL-7/IL-7Ra/IL-2R-gamma/JAK1 activates or gives rise to (+) IL-7/IL-7Ra/IL-2R-gamma/JAK1/JAK3
- JAK3 activates or gives rise to (+) IL-7/IL-7Ra/IL-2R-gamma/JAK1/JAK3
- IL-7/IL-7Ra/IL-2R-gamma/JAK1/JAK3 activates or gives rise to (+) LCK; FYN; PI3K; STAT5; BCL2; PTK2B
- PTK2B promotes (+) cell survival (process)
- BCL2 promotes (+) cell survival (process)
- STAT5/STAT5 is a complex of STAT5
- STAT5/STAT5 activates or gives rise to (+) STAT5/STAT5
- PI3K promotes (+) cell proliferation (process)
- FYN promotes (+) cell proliferation (process)
- LCK promotes (+) cell proliferation (process)
- STAT5/STAT5/Nmi/p300/CBP is a complex of Nmi/p300/CBP, STAT5/STAT5

Genes (8): BCL2, FYN, IL2RG, ITGA2B, JAK1, JAK3, LCK, PTK2B